MNXR205690: reaction in the MetaNetX namespace

Reaction: adenosine 3',5'-bisphosphate (MNXM1103458) + Protein-Tyrosine-O-Sulfate (MNXM1563726) = 3'-phosphoadenylyl sulfate (MNXM1104555) + Protein-Tyrosine (MNXM1563718)
Mass and charge balanced.
Compounds:
- adenosine 3',5'-bisphosphate (MNXM1103458; chebi:58343), C10H11N5O10P2, charge -4, SMILES NC1=NC=NC2=C1N=CN2[C@@H]1O[C@H](COP(=O)([O-])[O-])[C@@H](OP(=O)([O-])[O-])[C@H]1O
- Protein-Tyrosine-O-Sulfate (MNXM1563726; vmhM:M00217), C10H10N2O6S*2, charge 0, SMILES [*]NC(=O)[C@H](CC1=CC=C(OS(=O)(=O)O)C=C1)NC([*])=O
- 3'-phosphoadenylyl sulfate (MNXM1104555; chebi:58339), C10H11N5O13P2S, charge -4, SMILES NC1=NC=NC2=C1N=CN2[C@@H]1O[C@H](COP(=O)([O-])OS(=O)(=O)[O-])[C@@H](OP(=O)([O-])[O-])[C@H]1O
- Protein-Tyrosine (MNXM1563718; vmhM:M00206), C10H10N2O3*2, charge 0, SMILES [*]NC(=O)[C@H](CC1=CC=C(O)C=C1)NC([*])=O

The same reaction in each source database:
- VMH HMR_7619: Phosphoadenosine phosphosulfate + Protein-Tyrosine => adenosine 3,5-bismonophosphate(4-) + Protein-Tyrosine-O-Sulfate
